# malonyl-CoA:hexanoyl-CoA malonyltransferase (3,5,7-trioxododecanoyl-CoA-forming)
KEGG reaction R10171

Equation
3 Malonyl-CoA + Hexanoyl-CoA <=> 3 CoA + 3,5,7-Trioxododecanoyl-CoA + 3 CO2

Compounds
  CoA (C00010, C21H36N7O16P3S)
  CO2 (C00011, CO2)
  Malonyl-CoA (C00083, C24H38N7O19P3S)
  Hexanoyl-CoA (C05270, C27H46N7O17P3S)
  3,5,7-Trioxododecanoyl-CoA (C20413, C33H52N7O20P3S)

Substrate-product pairs
  CoA / Malonyl-CoA (RC00004)
  CoA / Hexanoyl-CoA (RC00004)

Pathways
  Biosynthesis of various plant secondary metabolites (map00999)
  Metabolic pathways (map01100)
  Biosynthesis of secondary metabolites (map01110)

Modules
  Cannabidiol biosynthesis, malonyl-CoA => cannabidiol/dronabinol (M00894)

Enzymes
  3,5,7-trioxododecanoyl-CoA synthase (EC 2.3.1.206)

Orthologs
  3,5,7-trioxododecanoyl-CoA synthase (OLS, K20503)

Cross-references
  RHEA: 34122
